Protoporphyrin-IX biosynthesis in Roseiflexus castenholzii (strain DSM 13941 / HLO8)

Class: Porphyrin-containing compound metabolism

Sub-pathway: 5-aminolevulinate from L-glutamyl-tRNA(Glu)
Step 1 of 2: Glutamyl-tRNA reductase, gene hemA (Rcas_2026), UniProt A7NKU4, EC 1.2.1.70
  (S)-4-amino-5-oxopentanoate + tRNA(Glu) + NADP(+) = L-glutamyl-tRNA(Glu) + NADPH + H(+) [RHEA:12344]
  Evidence for the pathway: by sequence model
Step 2 of 2: Glutamate-1-semialdehyde 2,1-aminomutase, gene hemL (Rcas_2033), UniProt A7NKV1, EC 5.4.3.8
  (S)-4-amino-5-oxopentanoate = 5-aminolevulinate [RHEA:14265]
  Cofactors: pyridoxal 5'-phosphate
  Location: Cytoplasm
  Evidence for the pathway: by sequence model

Sub-pathway: coproporphyrinogen-III from 5-aminolevulinate
Step 2 of 4: Porphobilinogen deaminase, gene hemC (Rcas_2030), UniProt A7NKU8, EC 2.5.1.61
  4 porphobilinogen + H2O = hydroxymethylbilane + 4 NH4(+) [RHEA:13185]
  Cofactors: dipyrromethane
  Function: Tetrapolymerization of the monopyrrole PBG into the hydroxymethylbilane pre-uroporphyrinogen in several discrete steps.
  Evidence for the pathway: by sequence model
Step 4 of 4: Uroporphyrinogen decarboxylase, gene hemE (Rcas_2028), UniProt A7NKU6, EC 4.1.1.37
  uroporphyrinogen III + 4 H(+) = coproporphyrinogen III + 4 CO2 [RHEA:19865]
  Location: Cytoplasm
  Evidence for the pathway: by sequence model
